# Tris(2,3-dibromopropyl) phosphate
KEGG compound C19182

## Properties
- Formula: C9H15Br6O4P
- Exact mass: 691.5808
- Mol weight: 697.6108

## Cross-references
- CAS: 126-72-7
- PubChem: 124489854
- ChEBI: 82282
